Reaction: NAD+ + H2O + 9-cis-Retinal <-> NADH + H+ + Retinoate (SABIO-RK)
MetaNetX Reaction: MNXR132948

Homo sapiens: aldehyde dehydrogenase (NAD+) (EC 1.2.1.3).
  NAD+ + H2O + 9-cis-Retinal => Retinoate + H+ + NADH; recombinant; pH 8.5, 37 °C; Km(9-cis-Retinal) 3.15e-06 M, concentration(NAD+) 0.002 M, concentration(9-cis-Retinal) 0 to 2e-05 M
Mus musculus: retinal dehydrogenase (EC 1.2.1.36), Aldh1a1 (P24549). Source: Enzymatic characterization of recombinant mouse retinal dehydrogenase type 1 (PMID 12754104).
  9-cis-Retinal + NAD+ + H2O => Retinoate + NADH; recombinant; pH 7.5, 25 °C; concentration(NAD+) 0.000603 M, Km(9-cis-Retinal) 3.59e-06 M, concentration(unknown compound) 0.0012 to 0.0024 mg/ml, concentration(9-cis-Retinal) 2e-06 to 2e-05 M, Vmax 0.635 mol s^-1 g^-1